Organism: Bacillus subtilis 168
Source: SubtiWiki

Genes in order:
1. glsA (BSU_02430): glutaminase
2. glnT (BSU_02420): glutamine transporter (proton symport)

Activated by: glnL
Sigma factor: sigA

Operon: glsA to glnT operon
